Type: protein
Organism: Homo sapiens

Targets:
1. [this protein] is a component of TRAPP III complex, TRAPPC2 variant (complex). PMID 27066478
2. [this protein] is a component of TRAPP III complex, TRAPPC2B variant (complex). PMID 27066478

Regulator: TRAPPC6A
Identifier: O75865
Protein name: Trafficking protein particle complex subunit 6A